Pathway figure: Aryl Hydrocarbon Receptor in the Pathogenesis of Environmentally-Induced Squamous Cell Carcinomas of the Skin
Paper: The Aryl Hydrocarbon Receptor in the Pathogenesis of Environmentally-Induced Squamous Cell Carcinomas of the Skin. Christian Vogeley, et al. Front Oncol. 2022;12:841721. PMC8927079, F2
Possible Homo sapiens genes, matched automatically to the figure's text: PAH, AHR, CYP1B1, CYP1A1, ARNT, EPHX1

Caption: AHR-dependent metabolic activation of PAHs by CYP1 isoforms. Lipophilic PAHs can easily pass the plasma membrane and activate the canonical AHR signaling pathway. The resulting induction of CYP1 isoform expression and enzyme activity accelerates the oxidative metabolism of the invading chemicals. In case a proper detoxification of the resulting reactive PAH metabolites by the conjugating enzyme system (not shown) fails, reactive PAH-diol epoxides may covalently bind to the DNA and form highly mutagenic bulky DNA adducts.
